Dubr (MGI:MGI:1915440)
GO-CAM causal activity model. Organism: Mus musculus.

Annotated activities:
- Dubr acts causally upstream of or within negative regulation of transcription by RNA polymerase II [mutant phenotype: PMID 25686699]
- Dubr acts causally upstream of or within positive regulation of myoblast differentiation (occurs in myoblast) [mutant phenotype: PMID 25686699]
- Dubr acts causally upstream of or within negative regulation of gene expression via chromosomal CpG island methylation (occurs in myoblast; primary input Dppa2) [mutant phenotype: PMID 25686699]
- Dubr has no recorded molecular function [no data found: GO_REF:0000015]
- Dubr has protein binding; input Dnmt1 [physical interaction: PMID 25686699]
- Dubr has protein binding; input Dnmt3a [physical interaction: PMID 25686699]
- Dubr has protein binding; input Dnmt3b [physical interaction: PMID 25686699]
Other statements:
- Dubr (located in cytoplasm (part of myoblast)) [direct assay: PMID 25686699]
- Dubr (located in nucleus (part of myoblast)) [direct assay: PMID 25686699]